Disruption, neurotransmitter release leads to impaired, Learning and memory
Key event relationship 3080, AOP-Wiki
Upstream event: Disruption, neurotransmitter release
Downstream event: impaired, Learning and memory

Part of:
- Neuron defect induced early behavioral change (AOP 471)